UDP-N-acetyl-beta-L-quinovosamine biosynthesis (MetaCyc pathway; reactions matched in BKMS-react)

- UDP-N-acetylglucosamine 4,6-dehydratase (configuration-inverting) (EC 4.2.1.115): UDP-N-acetyl-alpha-D-glucosamine = UDP-2-acetamido-2,6-dideoxy-beta-L-arabino-hex-4-ulose + H2O
   note: natural substrates
   ids: MetaCyc RXN-9998; SABIO-RK 14430; BRENDA BR49016
- no enzyme assigned;  (EC 1.1.1); UDP-2-acetamido-2,6-beta-L-arabino-hexul-4-ose reductase (EC 1.1.1.367): UDP-2-acetamido-2,6-dideoxy-beta-L-arabino-hexos-4-ulose <=> UDP-2-acetamido-2,6-dideoxy-beta-L-lyxo-4-hexulose
   note: natural substrates
   ids: MetaCyc RXN-14759
-  (EC 1.1.1): UDP-N-acetyl-beta-L-rhamnosamine + NAD+ = UDP-2-acetamido-2,6-dideoxy-beta-L-lyxo-4-hexulose + NADH + H+
   note: natural substrates
   ids: MetaCyc RXN-14763_WOP
-  (EC 1.1.1): UDP-2-acetamido-2,6-dideoxy-beta-L-lyxo-4-hexulose + NADPH + H+ <=> UDP-2-acetamido-2,6-dideoxy-beta-L-mannose + NADP+
   note: natural substrates
   ids: MetaCyc RXN-14763
-  (EC 5.1.3): UDP-2-acetamido-2,6-dideoxy-beta-L-mannose <=> UDP-2-acetamido-2,6-dideoxy-beta-L-glucose
   note: natural substrates
   ids: MetaCyc RXN-14764
Gene names in square brackets are Swiss-Prot proteins with that EC number.